STR3 (SGD:S000003152)
GO-CAM causal activity model. Organism: Saccharomyces cerevisiae S288C.

Annotated activities:
- STR3 has cysteine-S-conjugate beta-lyase activity [PMID 10821189, PMID 21478306, PMID 29436228]
- STR3 acts in L-methionine biosynthetic process [PMID 10821189]
- STR3 acts in L-homocysteine biosynthetic process [PMID 10821189]
Other statements:
- STR3 (located in cytoplasm) [PMID 14562095]
- STR3 (located in nucleus) [PMID 14562095]
- STR3 (located in peroxisome) [PMID 11565790]